MNXR205762: reaction in the MetaNetX namespace

Reaction: PMF (MNXM01) [side 1] + quinidine (MNXM1371402) [side 2] = PMF (MNXM01) [side 2] + quinidine (MNXM1371402) [side 1]
Mass and charge balanced. Transport between compartments.
Compounds:
- PMF (MNXM01; mnx:PMF), H, charge 1, SMILES [H+]
- quinidine (MNXM1371402; chebi:28593), C20H24N2O2, charge 0, SMILES C=C[C@H]1CN2CC[C@H]1C[C@@H]2[C@@H](O)C1=CC=NC2=CC=C(OC)C=C21

The same reaction in each source database:
- VMH HMR_9585: h [cytosol] + Quinidine [extracellular] => h [extracellular] + Quinidine [cytosol]
